AS100
Type: synthetic organic

Targets:
A1 receptor [ADORA1] (antagonist; pKi 6.5; human; PMID 16219300)
A2B receptor [ADORA2B] (antagonist; pKi 8.2; human; PMID 16219300)